Compound: Phenylacetyl-CoA
KEGG compound C00582
Also called: Phenylacetyl coenzyme A

Properties:
Formula: C29H42N7O17P3S
Exact mass: 885.1571
Mol weight: 885.67

Reactions:
ATP + Phenylacetic acid + CoA <=> AMP + Diphosphate + Phenylacetyl-CoA (R02539, EC 6.2.1.30)
Phenylacetyl-CoA + L-Glutamine <=> CoA + Phenylacetylglutamine (R02576, EC 2.3.1.14)
Isopenicillin N + Phenylacetyl-CoA + H2O <=> Penicillin G + L-2-Aminoadipate + CoA (R04868, EC 2.3.1.164)
Phenylacetyl-CoA + Glycine <=> Phenylacetylglycine + CoA (R05841, EC 2.3.1.192)
Phenylacetyl-CoA + H2O + 2 Quinone <=> Phenylglyoxylyl-CoA + 2 Hydroquinone (R07222, EC 1.17.5.1)
Phenylacetyl-CoA + Oxygen + NADPH + H+ <=> 2-(1,2-Epoxy-1,2-dihydrophenyl)acetyl-CoA + H2O + NADP+ (R09838, EC 1.14.13.149)
Phenylacetyl-CoA + H2O <=> Phenylacetic acid + CoA (R09840, EC 3.1.2.-)

Pathways:
Phenylalanine metabolism (map00360)
Metabolic pathways (map01100)
Microbial metabolism in diverse environments (map01120)

Modules:
Phenylacetate degradation, phenylaxetate => acetyl-CoA/succinyl-CoA (M00878)

Cross-references:
PubChem: 3861
ChEBI: 15537
KNApSAcK: C00007536
PDB-CCD: FAQ[PDBj]
J-GLOBAL: J363.723I
